# 5-Hydroxy-2,4-dioxopentanoate
KEGG compound C05406

Properties:
Formula: C5H6O5
Exact mass: 146.0215
Mol weight: 146.10

Reactions:
Glycolate + Pyruvate <=> 5-Hydroxy-2,4-dioxopentanoate + H2O (R01335, EC 3.7.1.-)
2-Dehydro-3-deoxy-D-xylonate + NAD+ <=> 5-Hydroxy-2,4-dioxopentanoate + NADH (R04375, EC 1.1.1.-)

Cross-references:
PubChem: 7773
ChEBI: 28679 86001
NIKKAJI: J2.755.853D
